Possible Mus musculus genes, matched automatically to the figure's text: mt-Co2, Jun, te

Caption: Modulation of gene expression by PPARs and inflammatory transcription factors: transactivation and transrepression mechanisms. The activation of PPARs (a) and inflammatory transcription factors (b) modulates gene expression via specific response elements (RE), resulting mainly in the upregulation of proteins involved in several metabolic and inflammatory pathways, respectively. The two routes may connect through protein-protein interaction upstream to DNA-protein interaction (c). This transrepressive action of a pathway on the other is a basis for the anti-inflammatory/antioxidative properties of PPARs, and though less often mentioned, for the anti-PPAR properties of inflammatory/oxidative processes. Abbreviations: COX2, cyclooxygenase 2; ICAM, inducible cell adhesion molecule; PPRE, PPAR-responsive element; RXRα, retinoid acid X receptor α. The mechanisms by which metabolic changes and anti-inflammatory properties induced by PPARs interfere with the Warburg's effect and cancer development are considered in the text.
Paper: PPARs: Interference with Warburg' Effect and Clinical Anticancer Trials. Joseph Vamecq, et al. PPAR Res. 2012;2012:304760. PMC3357561, F5
Pathway figure: Gene expression by PPARs and inflammatory transcription factors: transactivation and transrepression mechanisms
